Data on one enzyme class from the literature (BRENDA) (part 2 of 4)
Reaction: leukotriene C4 = leukotriene A4 + glutathione

IC50:
- 0.000017 mM for 5-[5-[(4-chlorophenyl)(methyl)amino]pyridine-2-carbonyl]-2-(4-methoxybenzoyl)benzoic acid (cell-free assay, the substrate LTA4 is produced in situ, 37°C, pH not specified in the publication); Homo sapiens [Liening 2016]
- 0.000095 mM for 5-[5-[(4-chlorophenyl)(cyclopropylmethyl)amino]pyridine-2-carbonyl]-2-(4-methoxybenzoyl)benzoic acid (pH not specified in the publication, temperature not specified in the publication); Homo sapiens [Kleinschmidt 2015]
- 0.000116 mM for 2-benzoyl-5-[5-[(4-chlorophenyl)(methyl)amino]pyridine-2-carbonyl]benzoic acid (pH not specified in the publication, temperature not specified in the publication); Homo sapiens [Kleinschmidt 2015]
- 0.000124 mM for 5-[5-[(4-chlorophenyl)(methyl)amino]pyridine-2-carbonyl]-2-(4-methoxybenzoyl)benzoic acid (pH not specified in the publication, temperature not specified in the publication); Homo sapiens [Kleinschmidt 2015]
- 0.000135 mM for 2-benzoyl-5-(5-[(4-chlorophenyl)(methyl)amino]pyridine-2-carbonyl)benzoic acid (pH 7.8, temperature not specified in the publication, recombinant enzyme); Mus musculus [Niegowski 2014b]
- 0.0011 mM for leukotriene C2 (IC50: 0.0011 mM); Homo sapiens [Nicholson 1992b]
- 0.0021 mM for leukotriene C4 (IC50: 0.0021 mM, inhibits reaction with leukotriene C4 methyl ester); Cavia porcellus [Soberman 1990]
- 0.0027 mM for MK-886 (IC50: 0.0027 mM); Homo sapiens [Lam 1996]
- 0.0031 mM for MK-886 (IC50: 0.0031 mM); Mus musculus [Lam 1996]
- 0.018 mM for NEM (IC50: 0.018 mM); Cavia porcellus [Izumi 1988]
- 0.02 mM for NEM (IC50: 0.02 mM); Homo sapiens [Nicholson 1992a]
- 0.05 mM for diethylcarbamazine (IC50: 0.05 mM); Homo sapiens [Nicholson 1992a]
- 0.05 mM for Rose bengal (IC50: 0.05 mM); Mus musculus [Söderström 1988, Sderstrm 1990]
- 0.06 mM for Sulfobromophthalein (IC50: 0.06 mM); Rattus norvegicus [Bach 1984]
- 0.26 mM for p-aminohippuric acid (IC50: 0.26 mM); Rattus norvegicus [Bach 1984]
- 1 mM for indomethacin (IC50: 1.0 mM); Mus musculus [Söderström 1988]
- 1.4 mM for hexylglutathione (IC50: 1.4 mM); Cavia porcellus [Izumi 1988]
- 1.9 mM for estrone-3-sulfate (IC50: 1.9 mM); Rattus norvegicus [Bach 1984]
- 17 mM for probenecid (IC50: 17 mM); Rattus norvegicus [Bach 1984]

KM:
- Michaelis-Menten kinetics; Mus musculus [Niegowski 2014b]
- 0.0004 mM for glutathione (pH 7.4, 25°C); Homo sapiens [Gupta 1998]
- 0.00344 mM for leukotriene A4 methyl ester (wild-type, pH 8.0, 22°C); Homo sapiens [Saino 2011]
- 0.0036 mM for leukotriene A4 (human recombinant enzyme); Homo sapiens [Lam 2003]
- 0.00385 mM for leukotriene A4 methyl ester (mutant R104A, pH 7.0, 22°C); Homo sapiens [Saino 2011]
- 0.00408 mM for leukotriene A4 methyl ester (wild-type, pH 7.0, 22°C); Homo sapiens [Saino 2011]
- 0.00445 mM for leukotriene A4 methyl ester (wild-type, pH 9.0, 22°C); Homo sapiens [Saino 2011]
- 0.00555 mM for leukotriene A4 methyl ester (mutant R31A, pH 8.0, 22°C); Homo sapiens [Saino 2011]
- 0.0056 mM for leukotriene A4 (pH 7.4, 25°C); Homo sapiens [Nicholson 1992a]
- 0.00569 mM for leukotriene A4 methyl ester (mutant R104A, pH 9.0, 22°C); Homo sapiens [Saino 2011]
- 0.00609 mM for leukotriene A4 methyl ester (mutant R31A, pH 7.0, 22°C); Homo sapiens [Saino 2011]
- 0.007 mM for leukotriene A4 (pH 6.5, 30°C); Homo sapiens [Söderström 1992]
- 0.00709 mM for leukotriene A4 methyl ester (mutant R104A, pH 8.0, 22°C); Homo sapiens [Saino 2011]
- 0.00839 mM for leukotriene A4 methyl ester (mutant R31A, pH 9.0, 22°C); Homo sapiens [Saino 2011]
- 0.0099 mM for leukotriene A4; Homo sapiens [Penrose 1999b]
- 0.015 mM for leukotriene A4 methyl ester (22°C, pH 7.6); Cavia porcellus [Soberman 1990]
- 0.015 mM for leukotriene A4 methyl ester (pH 6.5, 30°C); Homo sapiens [Söderström 1992]
- 0.0166 mM for leukotriene A4; Homo sapiens [Nicholson 1992b]
- 0.0188 mM for leukotriene A4 free acid (4°C, pH 7.35); Rattus norvegicus [Schroder 2003]
- 0.0198 mM for leukotriene A4 methyl ester (4°C, pH 7.35); Rattus norvegicus [Schroder 2003]
- 0.02 mM for leukotriene A4 methyl ester (pH 8.0, 37°C); Cavia porcellus [Izumi 1988]
- 0.03 mM for glutathione (pH 7.8, temperature not specified in the publication, recombinant wild-type enzyme); Homo sapiens [Niegowski 2014a]
- 0.036 mM for leukotriene A4 (pH 7.8, temperature not specified in the publication, recombinant enzyme); Mus musculus [Niegowski 2014b]
- 0.036 mM for leukotriene A4 (pH 8.0, 37°C); Cavia porcellus [Izumi 1988]
- 0.04 mM for glutathione (pH 7.8, temperature not specified in the publication, recombinant mutant W116A); Homo sapiens [Niegowski 2014a]
- 0.05 mM for leukotriene A4 (mutant R31A, 22°C, pH not specified in the publication); Homo sapiens [Rinaldo-Matthis 2010]
- 0.054 mM for glutathione (mutant R31A, pH 8.0, 22°C); Homo sapiens [Saino 2011]
- 0.056 mM for leukotriene A4 (pH 7.4, 25°C); Rattus norvegicus [Petric 1995]
- 0.067 mM for glutathione (mutant R31A, pH 9.0, 22°C); Homo sapiens [Saino 2011]
- 0.07 mM for 14,15-Leukotriene A4 methyl ester (pH 8.0, 37°C); Cavia porcellus [Izumi 1988]
- 0.07 mM for glutathione (wild-type, pH 7.8, 23°C); Homo sapiens [Ahmad 2016]
- 0.07 mM for leukotriene A4 (mutant R31Q, 22°C, pH not specified in the publication); Homo sapiens [Rinaldo-Matthis 2010]
- 0.076 mM for leukotriene A4 (wild-type, pH 7.8, 23°C); Homo sapiens [Ahmad 2016]
- 0.085 mM for leukotriene A4 (mutant T40E, pH 7.8, 23°C); Homo sapiens [Ahmad 2016]
- 0.095 mM for glutathione (pH 7.8, temperature not specified in the publication, recombinant mutant W116F); Homo sapiens [Niegowski 2014a]
- 0.1 mM for leukotriene A4 (mutant R104S, 22°C, pH not specified in the publication); Homo sapiens [Rinaldo-Matthis 2010]
- 0.104 mM for glutathione (mutant R31A, pH 7.0, 22°C); Homo sapiens [Saino 2011]
- 0.12 mM for glutathione (mutant S36E, pH 7.8, 23°C); Homo sapiens [Ahmad 2016]
- 0.13 mM for 14,15-Leukotriene A4 (pH 8.0, 37°C); Cavia porcellus [Izumi 1988]
- 0.188 mM for glutathione (wild-type, pH 8.0, 22°C); Homo sapiens [Saino 2011]
- 0.189 mM for glutathione (wild-type, pH 9.0, 22°C); Homo sapiens [Saino 2011]
- 0.21 mM for leukotriene A4 (pH 6.5, 30°C); Rattus norvegicus [Bach 1984]
- 0.22 mM for glutathione (mutant T40E, pH 7.8, 23°C); Homo sapiens [Ahmad 2016]
- 0.3 mM for leukotriene A4 (pH 7.8, temperature not specified in the publication, recombinant wild-type enzyme); Homo sapiens [Niegowski 2014a]
- 0.3 mM for leukotriene A4 (wild-type, 22°C, pH not specified in the publication); Homo sapiens [Rinaldo-Matthis 2010]
- 0.36 mM for glutathione (pH 7.5, 37°C); Mus musculus [Abe 1988]
- 0.5 mM for leukotriene A4 (mutant R104A, 22°C, pH not specified in the publication); Homo sapiens [Rinaldo-Matthis 2010]
- 0.52 mM for glutathione (wild-type, pH 7.0, 22°C); Homo sapiens [Saino 2011]
- 1.2 mM for glutathione (pH 7.4, 25°C); Homo sapiens [Nicholson 1992a]
- 1.2 mM for glutathione (pH 7.8, temperature not specified in the publication, recombinant enzyme); Mus musculus [Niegowski 2014b]
- 1.42 mM for leukotriene A4 (pH 7.8, temperature not specified in the publication, recombinant mutant W116A); Homo sapiens [Niegowski 2014a]
- 1.6 mM for glutathione (human recombinant enzyme); Homo sapiens [Lam 2003]
- 12.8 mM for glutathione (mutant R104A, pH 8.0, 22°C); Homo sapiens [Saino 2011]
- 16.7 mM for glutathione (mutant R104A, pH 7.0, 22°C); Homo sapiens [Saino 2011]
- 2.38 mM for leukotriene A4 (pH 7.8, temperature not specified in the publication, recombinant mutant W116F); Homo sapiens [Niegowski 2014a]
- 24.6 mM for glutathione (mutant R104A, pH 9.0, 22°C); Homo sapiens [Saino 2011]

kcat:
- 0.019 s-1 for leukotriene A4 methyl ester (mutant R104A, pH 7.0, 22°C); Homo sapiens [Saino 2011]
- 0.02 s-1 for leukotriene A4 methyl ester (mutant R31A, pH 8.0, 22°C); Homo sapiens [Saino 2011]
- 0.021 s-1 for leukotriene A4 methyl ester (mutant R31A, pH 7.0, 22°C); Homo sapiens [Saino 2011]
- 0.022 s-1 for glutathione (mutant R31A, pH 9.0, 22°C); Homo sapiens [Saino 2011]
- 0.024 s-1 for glutathione (mutant R31A, pH 7.0, 22°C); Homo sapiens [Saino 2011]
- 0.025 s-1 for glutathione (mutant R31A, pH 8.0, 22°C); Homo sapiens [Saino 2011]
- 0.028 s-1 for leukotriene A4 methyl ester (mutant R31A, pH 9.0, 22°C); Homo sapiens [Saino 2011]
- 0.053 s-1 for leukotriene A4 methyl ester (mutant R104A, pH 8.0, 22°C); Homo sapiens [Saino 2011]
- 0.068 s-1 for leukotriene A4 methyl ester (mutant R104A, pH 9.0, 22°C); Homo sapiens [Saino 2011]
- 0.069 s-1 for glutathione (mutant R104A, pH 7.0, 22°C); Homo sapiens [Saino 2011]
- 0.196 s-1 for glutathione (mutant R104A, pH 8.0, 22°C); Homo sapiens [Saino 2011]
- 0.233 s-1 for glutathione (mutant R104A, pH 9.0, 22°C); Homo sapiens [Saino 2011]
- 0.5 s-1 for leukotriene A4 (mutant R104S, 22°C, pH not specified in the publication); Homo sapiens [Rinaldo-Matthis 2010]
- 0.66 s-1 for leukotriene A4 (mutant R104A, 22°C, pH not specified in the publication); Homo sapiens [Rinaldo-Matthis 2010]
- 1.4 s-1 for leukotriene A4 (mutant R31A, 22°C, pH not specified in the publication); Homo sapiens [Rinaldo-Matthis 2010]
- 1.69 s-1 for leukotriene A4 methyl ester (wild-type, pH 7.0, 22°C); Homo sapiens [Saino 2011]
- 1.72 s-1 for glutathione (wild-type, pH 9.0, 22°C); Homo sapiens [Saino 2011]
- 1.8 s-1 for leukotriene A4 (mutant R31Q, 22°C, pH not specified in the publication); Homo sapiens [Rinaldo-Matthis 2010]
- 1.97 s-1 for leukotriene A4 methyl ester (wild-type, pH 8.0, 22°C); Homo sapiens [Saino 2011]
- 105 s-1 for leukotriene A4 (wild-type, pH 7.8, 23°C); Homo sapiens [Ahmad 2016]
- 11.7 s-1 for leukotriene A4 (wild-type, 22°C, pH not specified in the publication); Homo sapiens [Rinaldo-Matthis 2010]
- 12 s-1 for glutathione (mutant T40E, pH 7.8, 23°C); Homo sapiens [Ahmad 2016]
- 12 s-1 for leukotriene A4 (pH 7.8, temperature not specified in the publication, recombinant wild-type enzyme); Homo sapiens [Niegowski 2014a]
- 16.8 s-1 for leukotriene A4 (pH 7.8, temperature not specified in the publication, recombinant mutant W116A); Homo sapiens [Niegowski 2014a]
- 17.7 s-1 for leukotriene A4 (pH 7.8, temperature not specified in the publication, recombinant mutant W116F); Homo sapiens [Niegowski 2014a]
- 19 s-1 for glutathione (wild-type, pH 7.8, 23°C); Homo sapiens [Ahmad 2016]
- 2.1 s-1 for leukotriene A4 methyl ester (wild-type, pH 9.0, 22°C); Homo sapiens [Saino 2011]
- 2.11 s-1 for glutathione (wild-type, pH 7.0, 22°C); Homo sapiens [Saino 2011]
- 2.22 s-1 for glutathione (wild-type, pH 8.0, 22°C); Homo sapiens [Saino 2011]
- 26 s-1 for glutathione (pH 7.8, temperature not specified in the publication, recombinant wild-type enzyme); Homo sapiens [Niegowski 2014a]
- 3 s-1 for glutathione (mutant S36E, pH 7.8, 23°C); Homo sapiens [Ahmad 2016]
- 32 s-1 for glutathione (pH 7.8, temperature not specified in the publication, recombinant mutant W116A); Homo sapiens [Niegowski 2014a]
- 62 s-1 for leukotriene A4 (mutant T40E, pH 7.8, 23°C); Homo sapiens [Ahmad 2016]
- 74.3 s-1 for glutathione (pH 7.8, temperature not specified in the publication, recombinant mutant W116F); Homo sapiens [Niegowski 2014a]
- 81 s-1 for leukotriene A4 (pH 7.8, temperature not specified in the publication, recombinant enzyme); Mus musculus [Niegowski 2014b]
- 84 s-1 for glutathione (pH 7.8, temperature not specified in the publication, recombinant enzyme); Mus musculus [Niegowski 2014b]

kcat/KM:
- 0.46 mM-1 s-1 for glutathione (mutant R31A, pH 8.0, 22°C); Homo sapiens [Saino 2011]
- 0.93 mM-1 s-1 for glutathione (mutant R104A, pH 8.0, 22°C); Homo sapiens [Saino 2011]
- 1.3 mM-1 s-1 for leukotriene A4 (mutant R104A, 22°C, pH not specified in the publication); Homo sapiens [Rinaldo-Matthis 2010]
- 11 mM-1 s-1 for leukotriene A4 (pH 7.8, temperature not specified in the publication, recombinant mutant W116A); Homo sapiens [Niegowski 2014a]
- 11.9 mM-1 s-1 for glutathione (wild-type, pH 8.0, 22°C); Homo sapiens [Saino 2011]
- 130 mM-1 s-1 for leukotriene A4 (mutant S36E, pH 7.8, 23°C); Homo sapiens [Ahmad 2016]
- 1390 mM-1 s-1 for leukotriene A4 (wild-type, pH 7.8, 23°C); Homo sapiens [Ahmad 2016]
- 2.8 mM-1 s-1 for glutathione (wild-type, cosubstrate leukotriene A4, pH 7.0, 22°C); Homo sapiens [Saino 2011]
- 2300 mM-1 s-1 for leukotriene A4 (pH 7.8, temperature not specified in the publication, recombinant enzyme); Mus musculus [Niegowski 2014b]
- 26 mM-1 s-1 for glutathione (mutant S36E, pH 7.8, 23°C); Homo sapiens [Ahmad 2016]
- 26 mM-1 s-1 for leukotriene A4 (mutant R31Q, 22°C, pH not specified in the publication); Homo sapiens [Rinaldo-Matthis 2010]
- 270 mM-1 s-1 for glutathione (wild-type, pH 7.8, 23°C); Homo sapiens [Ahmad 2016]
- 28 mM-1 s-1 for leukotriene A4 (mutant R31A, 22°C, pH not specified in the publication); Homo sapiens [Rinaldo-Matthis 2010]
- 3.63 mM-1 s-1 for leukotriene A4 methyl ester (mutant R31A, pH 8.0, 22°C); Homo sapiens [Saino 2011]
- 39 mM-1 s-1 for leukotriene A4 (wild-type, 22°C, pH not specified in the publication); Homo sapiens [Rinaldo-Matthis 2010]
- 4.1 mM-1 s-1 for glutathione (wild-type, cosubstrate leukotriene A4 methyl ester, pH 7.0, 22°C); Homo sapiens [Saino 2011]
- 40 mM-1 s-1 for leukotriene A4 (pH 7.8, temperature not specified in the publication, recombinant wild-type enzyme); Homo sapiens [Niegowski 2014a]
- 421 mM-1 s-1 for leukotriene A4 methyl ester (wild-type, pH 7.0, 22°C); Homo sapiens [Saino 2011]
- 5 mM-1 s-1 for leukotriene A4 (mutant R104S, 22°C, pH not specified in the publication); Homo sapiens [Rinaldo-Matthis 2010]
- 50 mM-1 s-1 for glutathione (mutant T40E, pH 7.8, 23°C); Homo sapiens [Ahmad 2016]
- 577 mM-1 s-1 for leukotriene A4 methyl ester (wild-type, pH 8.0, 22°C); Homo sapiens [Saino 2011]
- 629 mM-1 s-1 for leukotriene A4 (wild-type, pH 7.0, 22°C); Homo sapiens [Saino 2011]
- 68 mM-1 s-1 for glutathione (pH 7.8, temperature not specified in the publication, recombinant enzyme); Mus musculus [Niegowski 2014b]
- 7 mM-1 s-1 for leukotriene A4 (pH 7.8, temperature not specified in the publication, recombinant mutant W116F); Homo sapiens [Niegowski 2014a]
- 730 mM-1 s-1 for glutathione (pH 7.8, temperature not specified in the publication, recombinant mutant W116F); Homo sapiens [Niegowski 2014a]
- 770 mM-1 s-1 for leukotriene A4 (mutant T40E, pH 7.8, 23°C); Homo sapiens [Ahmad 2016]
- 810 mM-1 s-1 for glutathione (pH 7.8, temperature not specified in the publication, recombinant mutant W116A); Homo sapiens [Niegowski 2014a]
- 870 mM-1 s-1 for glutathione (pH 7.8, temperature not specified in the publication, recombinant wild-type enzyme); Homo sapiens [Niegowski 2014a]

Specific activity:
- 0.000399 µmol/min/mg (differentiated cells); Rattus norvegicus [Nicholson 1992a]
- 0.00786 µmol/min/mg; Cavia porcellus [Izumi 1988]
- 0.044 µmol/min/mg (mutant R104K, 22°C, pH not specified in the publication); Homo sapiens [Rinaldo-Matthis 2010]
- 0.0562 µmol/min/mg (with leukotriene A4 free acid as substrate); Rattus norvegicus [Schroder 2003]
- 0.0813 µmol/min/mg (with leukotriene A4 methyl ester as substrate); Rattus norvegicus [Schroder 2003]
- 0.29 µmol/min/mg (crude enzyme from homogenate, at 25°C); Rattus norvegicus [Wetterholm 2008]
- 0.4 µmol/min/mg (mutant R104T, 22°C, pH not specified in the publication); Homo sapiens [Rinaldo-Matthis 2010]
- 0.729 µmol/min/mg; Homo sapiens [Soederstroem 1995]
- 1.6 µmol/min/mg (mutant R104S, 22°C, pH not specified in the publication); Homo sapiens [Rinaldo-Matthis 2010]
- 1.74 µmol/min/mg; Homo sapiens [Nicholson 1992b]
- 10 µmol/min/mg (mutant R51Q, 22°C, pH not specified in the publication); Homo sapiens [Rinaldo-Matthis 2010]
- 10.5 µmol/min/mg (mutant R31Q, 22°C, pH not specified in the publication); Homo sapiens [Rinaldo-Matthis 2010]
- 2 µmol/min/mg (mutant R104A, 22°C, pH not specified in the publication); Homo sapiens [Rinaldo-Matthis 2010]
- 20 µmol/min/mg (mutant R51A, 22°C, pH not specified in the publication); Homo sapiens [Rinaldo-Matthis 2010]
- 28 µmol/min/mg (recombinant enzyme, after 97fold purification, at 25°C); Rattus norvegicus [Wetterholm 2008]
- 30.5 µmol/min/mg; Mus musculus [Sderstrm 1990]
- 35 µmol/min/mg (wild-type, 22°C, pH not specified in the publication); Homo sapiens [Rinaldo-Matthis 2010]
- 4.135 µmol/min/mg; Homo sapiens [Nicholson 1993]
- 4.3 µmol/min/mg (mutant R31A, 22°C, pH not specified in the publication); Homo sapiens [Rinaldo-Matthis 2010]

Function:
- enzyme residue Trp116 is not essential for catalysis but helps position the omega-end of leukotriene A4; Homo sapiens [Niegowski 2014a]
- evolution (the enzyme belongs to the superfamily of membrane-associated proteins in eicosanoid and glutathione metabolism, which consists of six integral membrane proteins); Homo sapiens [Niegowski 2014a]
- evolution (the enzyme belongs to the superfamily of membrane-associated proteins in eicosanoid and glutathione metabolism, which consists of six integral membrane proteins. Although structural differences near the active site and along the C-terminal alpha-helix V suggest that the mouse and human enzymes may function differently in vivo); Mus musculus [Niegowski 2014b]
- physiological function (A-444C polymorphism on the LTC4S gene is associated with aspirin-induced urticaria. The C allele is more frequent in patients with the cutaneous pattern of aspirin-induced urticaria and in patients with low skin reactivity to histamine. There is no association between A-444C and asthma, atopy, or total IgE levels); Homo sapiens [Sanchez-Borges 2009]
- physiological function (GST2 knock-down by specific siRNA significantly depresses LTC4 contents with 27.0 % decrease at 24 h. Reactive oxygen species levels are elevated by 40.1% in vitro. Increased expression of GST2 leads to 1.56fold increase in LTC4 synthase activity); Apostichopus japonicus [Zhang 2017]
- physiological function (LTC4S interacts in vitro with both 5-lipoxygenase activating protein and 5-lipoxygenase, these interactions involve distinct parts of LTC4S. 5-lipoxygenase activating protein binds to the N-terminal part/first hydrophobic region of LTC4S, whereas 5-lipoxygenase binds to the second hydrophilic loop of LTC4S. Direct interaction of 5-lipoxygenase and LTC4S in ionophore-stimulated (but not unstimulated) cells); Homo sapiens [Strid 2009]
- physiological function (in coincubations of platelets and polymorphonuclear leukocytes, inhibition of LTC4S leads to shunting of LTA4 toward anti-inflammatory lipoxin A4, which is significantly enhanced by simultaneous inhibition of LTA4H); Homo sapiens [Kleinschmidt 2015]
- physiological function (leukotrienes are a family of drug-like molecules involved in the pathobiology of bronchial asthma and are responsible for smooth muscle contraction); Homo sapiens [MacDonald 2014]
- physiological function (perennial allergic rhinitis biopsies show 3fold more cells immunostaining for LTC4 synthase compared with seasonal allergic rhinitis biopsies but this is not significant compared with normal biopsies, probably because normal biopsies show relatively high variability for LTC4 synthase); Homo sapiens [Westergren 2009]
- physiological function (the enzyme catalyzes the conjugation reaction between the fatty acid leukotriene A4 and GSH to form the pro-inflammatory leukotriene C4, an important mediator of asthma); Homo sapiens, Mus musculus [Niegowski 2014a, Niegowski 2014b]
- physiological function (transcellular LTC4 biosynthesis takes place between neutrophils or 5-lipoxygenase-expressing HEK293 cells that produce LTA4 from arachidonic acid and HEK293 cells expressing LTC4S that transform LTA4 to LTC4); Homo sapiens [Liening 2016]

Expression:
- is not suppressed by pretreatment with the p38 inhibitor; Rattus norvegicus [Okubo 2010]
- down-regulated (expression in mast cells is not apparent in healthy subjects); Homo sapiens [Westergren 2009]
- down-regulated (hepatic mRNA expression of LTC4S is decreased in presence of NO donor O2-vinyl-1-(pyrrolidin-1-yl)-diazen-1-ium-1,2-diolate, i.e. V-PYRRO/NO. Downregulation may occur via inhibiting NF-kappaB activation independent of IkappaBalpha during hepatic ischemia/reperfusion injury); Rattus norvegicus [Hong 2016]
- down-regulated (no upregulation by interleukin-4 in the THP-1 cell line); Homo sapiens [Steinke 2009]
- up-regulated (LTC4s increases following spared nerve injury, significant increase 3 days after nerve injury and continues at least for 14 days. LTC4s mRNA is expressed constitutively throughout the grey matter and increases after nerve injury in dorsal horn. This increase in LTC4s mRNA mainly occurrs in cells with small nuclei); Rattus norvegicus [Okubo 2010]
- up-regulated (mRNA levels for the three key enzymes/proteins in the biosynthesis of cysteinyl-leukotrienes, 5-lipoxygenase, 5-LO-activating protein, and LTC4 synthase, are significantly increased in the wall of human abdominal aortic aneurysm); Homo sapiens [Di Gennaro 2010]
- up-regulated (significantly elevated immunoexpression of LTC4 synthase observed in perennial allergic rhinitis biopsies); Homo sapiens [Westergren 2009]

Localisation:
- axon (emanating from the vasopressinergic magnocellular neurons of the hypothalamic paraventricular, supraoptic and suprachiasmatic nuclei as well as the retrochiasmatic area to the pars nervosa of the pituitary gland. It is also observed in the axons of the extrahypothalamic system); Mus musculus [Shimada 2005]
- cytosol (22% of the activity); Rattus norvegicus [Yoshimoto 1985]
- cytosol (the enzyme is chiefly membrane-bound, although the cytosol contains some activity); Cavia porcellus, Homo sapiens, Rattus norvegicus [Wu 1986]
- endoplasmic reticulum; Homo sapiens [Svartz 2003]
- endoplasmic reticulum (5-lipoxygenase activating protein- and LTC4S-fusion proteins co-localize); Homo sapiens [Strid 2009]
- endoplasmic reticulum (the active site of leukotriene A4 synthase is localized in the lumen of the endoplasmic reticulum); Homo sapiens [Christmas 2002]
- endoplasmic reticulum membrane; Homo sapiens [Svartz 2006]
- endoplasmic reticulum membrane (integral membrane protein in the outer leaflet of the nuclear envelope and in the endoplasmic reticulum); Homo sapiens, Mus musculus [Niegowski 2014a, Niegowski 2014b]
- membrane; Homo sapiens, Rattus norvegicus, Apostichopus japonicus [Penrose 1999a, Christmas 2002, Nicholson 1992a, Goppelt-Struebe 1995, Lam 2003, Schmidt-Krey 2004, Zhang 2017]
- membrane (a nuclear membrane enzyme); Homo sapiens [MacDonald 2014]
- membrane (associated with); Homo sapiens [Söderström 1992]
- membrane (bound to); Homo sapiens [Gupta 1998]
- membrane (in close association with 5-lipoxygenase activating protein); Homo sapiens [Mandal 2004]
- membrane (is localized to the outer nuclear membrane, is associated with 5-lipoxygenase activating protein and 5-lipoxygenase. Exclusion from the inner nuclear membrane); Homo sapiens [Newcomer 2010]
- membrane (the enzyme is chiefly membrane-bound, although the cytosol contains some activity); Cavia porcellus, Homo sapiens, Rattus norvegicus [Wu 1986]
- microsome; Cavia porcellus, Mus musculus, Homo sapiens, Rattus norvegicus, Apostichopus japonicus [Penrose 1999b, Söderström 1988, Christmas 2002, Nicholson 1993, Izumi 1988, Goppelt-Struebe 1995, Penrose 1992, Soberman 1988, Soberman 1990, Sderstrm 1990, Ma 2008, Zhang 2017]
- microsome (70% of the activity); Rattus norvegicus [Yoshimoto 1985]
- nuclear envelope; Homo sapiens [Svartz 2006]
- nuclear envelope (the active site of leukotriene A4 synthase is localized in the lumen of the nucear envelope and endoplasmic reticulum); Homo sapiens [Christmas 2002]
- nuclear membrane; Homo sapiens [Svartz 2003]
- nuclear outer membrane; Homo sapiens [Christmas 2002]
- nucleus; Homo sapiens [Newcomer 2010]
- nucleus (5-lipoxygenase activating protein- and LTC4S-fusion proteins co-localize at the nuclear envelope); Homo sapiens [Strid 2009]
- nucleus (a nuclear membrane enzyme); Homo sapiens [MacDonald 2014]
- particle-bound; Rattus norvegicus [Bach 1984]
- perinuclear space; Homo sapiens [Penrose 1999b]

Enzyme: EC 4.4.1.20: leukotriene-C4 synthase.

References:
[Penrose 1999a] Penrose, J.F. LTC4 synthase: Enzymology, biochemistry, and molecular characterization (1999), Clin. Rev. Allergy Immunol., 17, 133-152.
[Penrose 1999b] Penrose, J.F.; Austen, K.F. The biochemical, molecular, and genomic aspects of leukotriene C4 synthase (1999), Proc. Assoc. Am. Phys., 111, 537-546.
[Gupta 1998] Gupta, N.; Gresser, M.J.; Ford-Hutchinson, A.W. Kinetic mechanism of glutathione conjugation to leukotriene A4 by leukotriene C4 synthase (1998), Biochim. Biophys. Acta, 1391, 157-168.
[Söderström 1988] Söderström, M.; Hammarström, S.; Mannervik, B. Leukotriene C synthase in mouse mastocytoma cells. An enzyme distinct from cytosolic and microsomal glutathione transferases (1988), Biochem. J., 250, 713-718.
[Christmas 2002] Christmas, P.; Weber, B.M.; McKee, M.; Brown, D.; Soberman, R.J. Membrane localization and topology of leukotriene C4 synthase (2002), J. Biol. Chem., 277, 28902-28908.
[Nicholson 1993] Nicholson, D.W.; Ali, A.; Vaillancourt, J.P.; Calaycay, J.R.; Mumford, R.A.; Zamboni, R.J.; Ford-Hutchinson, A.W. Purification to homogeneity and the N-terminal sequence of human leukotriene C4 synthase: a homodimeric glutathione S-transferase composed of 18-kDa subunits (1993), Proc. Natl. Acad. Sci. USA, 90, 2015-2019.
[Nicholson 1992a] Nicholson, D.W.; Ali, A.; Klemba, M.W.; Munday, N.A.; Zamboni, R.J.; Ford-Hutchinson, A.W. Human leukotriene C4 synthase expression in dimethyl sulfoxide-differentiated U937 cells (1992), J. Biol. Chem., 267, 17849-17857.
[Abe 1988] Abe, M.; Hugli, T.E. Characterization of leukotriene C4 synthetase in mouse peritoneal exudate cells (1988), Biochim. Biophys. Acta, 959, 386-398.
[Soederstroem 1995] Soederstroem, M.; Morgenstern, R.; Hammarstroem, S. Protein-protein interaction affinity chromatography of leukotriene C4 synthase (1995), Protein Expr. Purif., 6, 352-356.
[Izumi 1988] Izumi, T.; Honda, Z.; Ohishi, N.; Kitamura, S.; Tsuchida, S.; Sato, K.; Shimizu, T.; Seyama, Y. Solubilization and partial purification of leukotriene C4 synthase from guinea-pig lung: a microsomal enzyme with high specificity towards 5,6-epoxide leukotriene A4 (1988), Biochim. Biophys. Acta, 959, 305-315.
[Goppelt-Struebe 1995] Goppelt-Struebe, M. Two step purification of human and murine leukotriene C4 synthase (1995), Biochim. Biophys. Acta, 1256, 257-261.
[Söderström 1992] Söderström, M.; Mannervik, B.; Garkov, V.; Hammarström, S. On the nature of leukotriene C4 synthase in human platelets (1992), Arch. Biochem. Biophys., 294, 70-74.
[Yoshimoto 1985] Yoshimoto, T.; Soberman, R.J.; Lewis, R.A.; Austen, K.F. Isolation and characterization of leukotriene C4 synthetase of rat basophilic leukemia cells (1985), Proc. Natl. Acad. Sci. USA, 82, 8399-8403.
[Wu 1986] Wu, C. Conversion of leukotrienes A4 to C4 in cell-free systems (1986), Biochem. Biophys. Res. Commun., 134, 85-92.
[Penrose 1992] Penrose, J.F.; Gagnon, L.; Goppelt-Struebe, M.; Myers, P.; Lam, B.K.; Jack, R.M.; Austen, K.F.; Soberman, R.J. Purification of human leukotriene C4 synthase (1992), Proc. Natl. Acad. Sci. USA, 89, 11603-11606.
[Nicholson 1992b] Nicholson, D.W.; Klemba, M.W.; Rasper, D.M.; Metters, K.M.; Zamboni, R.J. Purification of human leukotriene C4 synthase from dimethylsulfoxide-differentiated U937 cells (1992), Eur. J. Biochem., 209, 725-734.
[Soberman 1988] Soberman, R.J.; Yoshimoto, T. Leukotriene C4 synthase from rat basophilic leukemia cell microsomes (1988), Methods Enzymol., 163, 353-357.
[Soberman 1990] Soberman, R.J. Purification and properties of leukotriene C4 synthase from guinea pig lung microsomes (1990), Methods Enzymol., 187, 335-337.
[Sderstrm 1990] Sderstrm, M.; Mannervik, B.; Mammarstrm, S. Leukotriene C4 synthase: characterization in mouse mastocytoma cells (1990), Methods Enzymol., 187, 306-312.
[Lam 1996] Lam, B.K.; Penrose, J.F.; Rokach, J.; Xu, K.; Baldasaro, M.H.; Austen, K.F. Molecular cloning, expression and characterization of mouse leukotriene C4 synthase (1996), Eur. J. Biochem., 238, 606-612.
[Bach 1984] Bach, M.K.; Brashler, J.R.; Morton, D.R. Solubilization and characterization of the leukotriene C4 synthetase of rat basophil leukemia cells: a novel, particulate glutathione S-transferase (1984), Arch. Biochem. Biophys., 230, 455-465.
[Petric 1995] Petric, R.; Nicholson, D.W.; Ford-Hutchinson, A.W. Renal leukotriene C4 synthase: characterization, partial purification and alterations in experimental glomerulonephritis (1995), Biochim. Biophys. Acta, 1254, 207-215.
[Schroder 2003] Schroder, O.; Sjostrom, M.; Qiu, H.; Stein, J.; Jakobsson, P.J.; Haeggstrom, J.Z. Molecular and catalytic properties of three rat leukotriene C4 synthase homologs (2003), Biochem. Biophys. Res. Commun., 312, 271-276.
[Svartz 2003] Svartz, J.; Blomgran, R.; Hammarstrom, S.; Soderstrom, M. Leukotriene C4 synthase homo-oligomers detected in living cells by bioluminescence resonance energy transfer (2003), Biochim. Biophys. Acta, 1633, 90-95.
[Shimada 2005] Shimada, A.; Satoh, M.; Chiba, Y.; Saitoh, Y.; Kawamura, N.; Keino, H.; Hosokawa, M.; Shimizu, T. Highly selective localization of leukotriene C4 synthase in hypothalamic and extrahypothalamic vasopressin systems of mouse brain (2005), Neuroscience, 131, 683-689.
[Mandal 2004] Mandal, A.K.; Skoch, J.; Bacskai, B.J.; Hyman, B.T.; Christmas, P.; Miller, D.; Yamin, T.t.D.; Xu, S.; Wisniewski, D.; Evans, J.F.; Soberman, R.J. The membrane organization of leukotriene synthesis (2004), Proc. Natl. Acad. Sci. USA, 101, 6587-6592.
[Lam 2003] Lam, B.K. Leukotriene C4 synthase (2003), Prostaglandins Leukot. Essent. Fatty Acids, 69, 111-116.
[Schmidt-Krey 2004] Schmidt-Krey, I.; Kanaoka, Y.; Mills, D.J.; Irikura, D.; Haase, W.; Lam, B.K.; Austen, K.F.; Kuehlbrandt, W. Human leukotriene C4 synthase at 4.5.ANG. resolution in projection (2004), Structure, 12, 2009-2014.
[Svartz 2006] Svartz, J.; Hallin, E.; Shi, Y.; Soederstroem, M.; Hammarstroem, S. Identification of regions of leukotriene C4 synthase which direct the enzyme to its nuclear envelope localization (2006), J. Cell. Biochem., 98, 1517-1527.
[Wetterholm 2008] Wetterholm, A.; Martinez Molina, D.; Nordlund, P.; Eshaghi, S.; Haeggstroem, J.Z. High-level expression, purification, and crystallization of recombinant rat leukotriene C4 synthase from the yeast Pichia pastoris (2008), Protein Expr. Purif., 60, 1-6.
[Ma 2008] Ma, K.F.; Yang, H.Y.; Chen, Z.; Qi, L.Y.; Zhu, D.Y.; Lou, Y.J. Enhanced expressions and activations of leukotriene C4 synthesis enzymes in D-galactosamine/lipopolysaccharide-induced rat fulminant hepatic failure model (2008), World J. Gastroenterol., 14, 2748-2756.
[Strid 2009] Strid, T.; Svartz, J.; Franck, N.; Hallin, E.; Ingelsson, B.; Soederstroem, M.; Hammarstroem, S. Distinct parts of leukotriene C(4) synthase interact with 5-lipoxygenase and 5-lipoxygenase activating protein (2009), Biochem. Biophys. Res. Commun., 381, 518-522.
[Westergren 2009] Westergren, V.S.; Wilson, S.J.; Penrose, J.F.; Howarth, P.H.; Sampson, A.P. Nasal mucosal expression of the leukotriene and prostanoid pathways in seasonal and perennial allergic rhinitis (2009), Clin. Exp. Allergy, 39, 820-828.
[Okubo 2010] Okubo, M.; Yamanaka, H.; Kobayashi, K.; Noguchi, K. Leukotriene synthases and the receptors induced by peripheral nerve injury in the spinal cord contribute to the generation of neuropathic pain (2010), Glia, 58, 599-610.
[Steinke 2009] Steinke, J.W.; Culp, J.A.; Kropf, E.; Borish, L. Modulation by aspirin of nuclear phospho-signal transducer and activator of transcription 6 expression: Possible role in therapeutic benefit associated with aspirin desensitization (2009), J. Allergy Clin. Immunol., 124, 724-730.
[Newcomer 2010] Newcomer, M.E.; Gilbert, N.C. Location, location, location: compartmentalization of early events in leukotriene biosynthesis (2010), J. Biol. Chem., 285, 25109-25114.
[Sanchez-Borges 2009] Sanchez-Borges, M.; Acevedo, N.; Vergara, C.; Jimenez, S.; Zabner-Oziel, P.; Monzon, A.; Caraballo, L. The A-444C polymorphism in the leukotriene C4 synthase gene is associated with aspirin-induced urticaria (2009), J. Investig. Allergol. Clin. Immunol., 19, 375-382.
[Rinaldo-Matthis 2010] Rinaldo-Matthis, A.; Wetterholm, A.; Martinez Molina, D.; Holm, J.; Niegowski, D.; Ohlson, E.; Nordlund, P.; Morgenstern, R.; Haeggstroem, J.Z. Arginine 104 is a key catalytic residue in leukotriene C4 synthase (2010), J. Biol. Chem., 285, 40771-40776.
[Saino 2011] Saino, H.; Ukita, Y.; Ago, H.; Irikura, D.; Nisawa, A.; Ueno, G.; Yamamoto, M.; Kanaoka, Y.; Lam, B.K.; Austen, K.F.; Miyano, M. The catalytic architecture of leukotriene C4 synthase with two arginine residues (2011), J. Biol. Chem., 286, 16392-16401.
[Di Gennaro 2010] Di Gennaro, A.; Wagsaeter, D.; Maeyraenpaeae, M.I.; Gabrielsen, A.; Swedenborg, J.; Hamsten, A.; Samuelsson, B.; Eriksson, P.; Haeggstroem, J.Z. Increased expression of leukotriene C4 synthase and predominant formation of cysteinyl-leukotrienes in human abdominal aortic aneurysm (2010), Proc. Natl. Acad. Sci. USA, 107, 21093-21097.
[Niegowski 2014a] Niegowski, D.; Kleinschmidt, T.; Olsson, U.; Ahmad, S.; Rinaldo-Matthis, A.; Haeggstroem, J.Z. Crystal structures of leukotriene C4 synthase in complex with product analogs: implications for the enzyme mechanism (2014), J. Biol. Chem., 289, 5199-5207.
[MacDonald 2014] MacDonald, C.A.; Bushnell, E.A.; Gauld, J.W.; Boyd, R.J. The catalytic formation of leukotriene C4: a critical step in inflammatory processes (2014), Phys. Chem. Chem. Phys., 16, 16284-16289.
[Niegowski 2014b] Niegowski, D.; Kleinschmidt, T.; Ahmad, S.; Qureshi, A.A.; Marback, M.; Rinaldo-Matthis, A.; Haeggstroem, J.Z. Structure and inhibition of mouse leukotriene C4 synthase (2014), PLoS ONE, 9, e96763.
[Liening 2016] Liening, S.; Scriba, G.K.; Rummler, S.; Weinigel, C.; Kleinschmidt, T.K.; Haeggstroem, J.Z.; Werz, O.; Garscha, U. Development of smart cell-free and cell-based assay systems for investigation of leukotriene C4 synthase activity and evaluation of inhibitors (2016), Biochim. Biophys. Acta, 1861, 1605-1613 .
[Hong 2016] Hong, F.F.; Wang, Y.F.; Liu, H.; Yang, M.W.; Yang, S.L. V-PYRRO/NO downregulates mRNA expression levels of leukotriene C4 synthase during hepatic ischemia reperfusion injury in rats via inhibition of the nuclear factor-kappaB activation pathway (2016), Biomed. Rep., 4, 112-116 .
[Ahmad 2016] Ahmad, S.; Ytterberg, A.J.; Thulasingam, M.; Tholander, F.; Bergman, T.; Zubarev, R.; Wetterholm, A.; Rinaldo-Matthis, A.; Haeggstroem, J.Z. Phosphorylation of leukotriene C4 synthase at serine 36 impairs catalytic activity (2016), J. Biol. Chem., 291, 18410-18418 .
[Kleinschmidt 2015] Kleinschmidt, T.K.; Haraldsson, M.; Basavarajappa, D.; Lundeberg, E.; Thulasingam, M.; Ekoff, M.; Fauland, A.; Lehmann, C.; Kahnt, A.S.; Lindbom, L.; Haeggstroem, J.Z. Tandem benzophenone amino pyridines, potent and selective inhibitors of human leukotriene C4 synthase (2015), J. Pharmacol. Exp. Ther., 355, 108-116 .
[Zhang 2017] Zhang, Z.; Lv, Z.; Wei, Z.; Li, C.; Shao, Y.; Zhang, W.; Zhao, X.; Xiong, J. Microsomal glutathione transferase 2 modulates LTC4 synthesis and ROS production in Apostichopus japonicus (2017), Mol. Immunol., 91, 114-122 .